CPD0-1027 (cpd25936) in ModelSEED biochemistry

formula C60H100O51R2, charge 0; SMILES *OC1O[C@H](CO)[C@@H](O[C@H]2O[C@H](CO)[C@@H](O[C@H]3O[C@H](CO)[C@@H](O[C@H]4O[C@H](CO)[C@@H](O[C@H]5O[C@H](CO)[C@@H](O[C@H]6O[C@H](CO)[C@@H](O[C@H]7O[C@H](CO)[C@@H](O[C@H]8O[C@H](CO)[C@@H](O[C@H]9O[C@H](CO)[C@@H](O[C@H]%10O[C@H](CO)[C@@H](O*)[C@H](O)[C@H]%10O)[C@H](O)[C@H]9O)[C@H](O)[C@H]8O)[C@H](O)[C@H]7O)[C@H](O)[C@H]6O)[C@H](O)[C@H]5O)[C@H](O)[C@H]4O)[C@H](O)[C@H]3O)[C@H](O)[C@H]2O)[C@H](O)[C@H]1O

Synonyms: a debranched alpha-limit dextrin; a debranched glycogen phosphorylase-limit dextrin; a debranched glycogen phosphorylase-limited dextrin

MetaCyc CPD0-1027

Formed in:
- H2O + Truncated-Limit-Dextrins <=> beta-D-Glucose + CPD0-1027 (rxn17956, EC 3.2.1.33)
- H2O + CPD0-971 <=> Maltotetraose + CPD0-1027 (rxn26125, EC 3.2.1.196, 3.2.1.33)
- H2O + Truncated-Limit-Dextrins <=> D-Glucose + CPD0-1027 (rxn41637, EC 3.2.1.33)
- H2O + CPD0-971 <=> CPD0-1027 + Maltodextrins (rxn47669, EC 3.2.1.142)
- CPD0-971 <=> CPD0-1027 (rxn58893)
Consumed in:
- H2O + CPD0-1027 <=> beta-D-Glucose (rxn25314, EC 3.2.1.3)
- Phosphate + CPD0-1027 <=> Glucose-1-phosphate (rxn25316, EC 2.4.1.1)
- H2O + CPD0-1027 <=> D-Glucose (rxn44020)
- Phosphate + CPD0-1027 <=> Glucose-1-phosphate + Amylotriose (rxn60615)